Organism: Homo sapiens

Regulation collected from pathway and interaction resources:
1. MAP3K1 (Mitogen-activated protein kinase kinase kinase 1) acts on [this gene product] [Lit-BM-17, PhosphoPoint, SPIKE; PMID 14743216, 25241761, 17145710]
2. MAP3K7 (Mitogen-activated protein kinase kinase kinase 7) acts on [this gene product] [Lit-BM-17, PhosphoPoint, SPIKE; PMID 14743216, 25241761, 17145710]
3. IKBKB (Inhibitor of nuclear factor kappa-B kinase subunit beta) acts on [this gene product] [PhosphoPoint, SPIKE; PMID 14743216, 17145710]
4. MAP3K14 (Mitogen-activated protein kinase kinase kinase 14) acts on [this gene product] [PhosphoPoint, SPIKE; PMID 14743216, 17145710]
5. MAP3K3 (Mitogen-activated protein kinase kinase kinase 3) acts on [this gene product] [PhosphoPoint, SPIKE; PMID 14743216, 17145710]
6. RIPK1 (Receptor-interacting serine/threonine-protein kinase 1) acts on [this gene product] [PhosphoPoint, SPIKE; PMID 14743216, 17145710]
7. RIPK2 (Receptor-interacting serine/threonine-protein kinase 2) acts on [this gene product] [PhosphoPoint, SPIKE; PMID 14743216, 17145710]
8. RIPK3 (Receptor-interacting serine/threonine-protein kinase 3) acts on [this gene product] [PhosphoPoint, SPIKE; PMID 14743216, 17145710]
9. ATR (Serine/threonine-protein kinase ATR) acts on [this gene product] [SPIKE; PMID 17478428]
10. MAP3K8 (Mitogen-activated protein kinase kinase kinase 8) acts on [this gene product] [PhosphoPoint, SPIKE; PMID 17145710]
11. MAPKAPK2 (MAP kinase-activated protein kinase 2) activates [this gene product] [PhosphoSite, SIGNOR, Sparser; PMID 31642047]
12. Signalling regulators without a cited paper, each activates [this gene product]: SCYL2 [PhosphoNetworks, Wang]
13. FOXP3 (Forkhead box protein P3) regulates transcription of [this gene product] [HTRIdb; PMID 20554955]
14. Transcription factors without a cited paper, each regulates transcription of [this gene product]: HSF1 [ENCODE-proximal, HOCOMOCO, KEGG, DoRothEA confidence C]
15. Phosphorylation at Ser241 by MAPKAPK2 [PhosphoSite, SIGNOR, Sparser; PMID 31642047]
16. Binding partners, no direction known: BAG4 [HuRI, IntAct; PMID 32296183]; NFKB1 [Lit-BM-17, SPIKE; PMID 25241761, 25609649, 14743216]; RELA [Lit-BM-17, SPIKE; PMID 14743216, 25241761, 17145710]; TAB1 [Lit-BM-17, SPIKE; PMID 14743216, 25241761, 17145710]; TP53 [Lit-BM-17, SPIKE; PMID 17184779, 23443559, 25241761]; TRAF2 [Lit-BM-17, SPIKE; PMID 14743216, 25241761, 17145710]

Intercellular roles and location: intracellular, receptor

Target: HSPA1L
Identifier: P34931
Protein name: Heat shock 70 kDa protein 1-like